PMID:28893950 Taf10 mouse
Organism: Mus musculus
Type: Gene Ontology causal activity model

Activities:
1. activity of Taf10 [mutant phenotype: PMID 28893950]
   occurs in: embryo [PMID 28893950]
   part of: gene expression (occurs in embryo; input Taf8) [PMID 28893950]
2. activity of Taf10 [direct assay: PMID 28893950]
   occurs in: embryo [PMID 28893950]
3. activity of Taf10 [direct assay: PMID 28893950]
   occurs in: nucleus [PMID 28893950]
4. activity of Taf10 [mutant phenotype: PMID 28893950]
   part of: multicellular organism growth [PMID 28893950]
5. activity of Taf10 [mutant phenotype: PMID 28893950]
   part of: in utero embryonic development [PMID 28893950]
6. activity of Taf10 [mutant phenotype: PMID 28893950]
   part of: RNA polymerase II preinitiation complex assembly (occurs in embryo) [PMID 28893950]
7. activity of Taf10 [mutant phenotype: PMID 28893950]
   part of: SAGA complex assembly (occurs in embryo) [PMID 28893950]
8. activity of Taf10 [mutant phenotype: PMID 28893950]
   part of: limb development (occurs in embryo) [PMID 28893950]
9. activity of Taf10 [mutant phenotype: PMID 28893950]
   part of: allantois development (occurs in embryo) [PMID 28893950]
10. activity of Taf10 [mutant phenotype: PMID 28893950]
   part of: embryonic placenta development [PMID 28893950]
11. activity of Taf10 [mutant phenotype: PMID 28893950]
   part of: somitogenesis [PMID 28893950]
12. activity of Taf10 [mutant phenotype: PMID 28893950]
   part of: lateral mesodermal cell differentiation (occurs in embryo) [PMID 28893950]
Other statements:
- Supt3 (part of SAGA complex) [direct assay: PMID 28893950]
- Taf10 (part of transcription preinitiation complex) [direct assay: PMID 28893950]
- Taf1a (part of RNA polymerase transcription factor SL1 complex) [physical interaction: PMID 28893950]
- Taf1c (part of RNA polymerase I core factor complex) [physical interaction: PMID 28893950]
- Taf7 (part of transcription factor TFIID complex) [direct assay: PMID 28893950]
- Tbp (part of RNA polymerase transcription factor SL1 complex) [physical interaction: PMID 28893950]
- Tbp (part of transcription factor TFIID complex) [direct assay: PMID 28893950]
- Trrap (part of SAGA complex) [direct assay: PMID 28893950]

Gene products: Supt3, Taf10, Taf1a, Taf1c, Taf7, Taf8, Tbp, Trrap